CTP biosynthesis via de novo pathway in Brucella suis (strain ATCC 23445 / NCTC 10510)

Class: Pyrimidine metabolism

Sub-pathway: CTP from UDP
Step 2 of 2: CTP synthase, gene pyrG (BSUIS_A1183), UniProt B0CGT4, EC 6.3.4.2
  UTP + L-glutamine + ATP + H2O = CTP + L-glutamate + ADP + phosphate + 2 H(+) [RHEA:26426]
  L-glutamine + H2O = L-glutamate + NH4(+) [RHEA:15889]
  UTP + NH4(+) + ATP = CTP + ADP + phosphate + 2 H(+) [RHEA:16597]
  Regulation: Allosterically activated by GTP, when glutamine is the substrate; GTP has no effect on the reaction when ammonia is the substrate. The allosteric effector GTP functions by stabilizing the protein conformation that binds the tetrahedral intermediate(s) formed during glutamine hydrolysis. Inhibited by the product CTP, via allosteric rather than competitive inhibition.
  Evidence for the pathway: by sequence model
